Pathway: riboflavin biosynthesis
Organism: Methanococcus aeolicus (strain ATCC BAA-1280 / DSM 17508 / OCM 812 / Nankai-3)

Class: Cofactor biosynthesis

Member: 2-amino-5-formylamino-6-ribosylaminopyrimidin-4(3H)-one 5'-monophosphate deformylase, gene arfB (Maeo_0663), UniProt A6UUS5, EC 3.5.1.102
  2-amino-5-formylamino-6-(5-phospho-D-ribosylamino)pyrimidin-4(3H)-one + H2O = 2,5-diamino-6-(1-D-ribosylamino)pyrimidin-4(3H)-one 5'-phosphate + formate + H(+) [RHEA:27282]
  Cofactors: Fe(2+), Zn(2+)
  Evidence for the pathway: by sequence model

Sub-pathway: riboflavin from 2-hydroxy-3-oxobutyl phosphate and 5-amino-6-(D-ribitylamino)uracil
Step 1 of 2: 6,7-dimethyl-8-ribityllumazine synthase, gene ribH (Maeo_0168), UniProt A6UTD8, EC 2.5.1.78
  (2S)-2-hydroxy-3-oxobutyl phosphate + 5-amino-6-(D-ribitylamino)uracil = 6,7-dimethyl-8-(1-D-ribityl)lumazine + phosphate + 2 H2O + H(+) [RHEA:26152]
  Evidence for the pathway: by sequence model
